histamine biosynthesis

Source: MetaCyc pathway diagram

Identifier: PWY-6173

Processes:
1. H+ + his => histamine + CO2
   catalysed by: pyruvoyl-dependent histidine decarboxylase (histidine decarboxylase cleavage product α chain, histidine decarboxylase cleavage product β chain) (inhibited by urocanate, cyanate, p-chloromercuribenzoate, 3-(1H-imidazol-1-yl)propanoate, 4-imidazoleacetate, 1-methylimidazole, 1H-imidazole, 1-fluoro-2,4-dinitrobenzene, histidine methyl ester, histamine, pyridine); Hdc (needs or is activated by PLP) (inhibited by carnosine, α-methylhistidine, cyanoborohydride, histidine methyl ester, L-dithiothreitol, α-fluoromethylhistidine, hydrazine); L-histidine decarboxylase (needs or is activated by PLP) (inhibited by α-fluoromethylhistidine); HDC
